Morpholinos
Mus musculus, Comparative Toxicogenomics Database, MeSH D060172

Morpholinos results in increased expression of:
- Dmd (PMID 21540335)
